Carbon fixation in photosynthetic organisms /// Glycolysis / Gluconeogenesis in an organism that the file does not name
Subsystem of OptFlux repository model iCM925, a genome-scale metabolic model of an organism that the file does not name. It holds 1 reaction and 1 gene.

1. Phosphoglycerate kinase, EC 2.7.2.3
   3pg + atp <-> 13dpg + adp  (cytoplasm)
   Genes: Cbei_0598